Organism: Bacillus cereus (strain 03BB102)

Sub-pathway: biotin from 7,8-diaminononanoate
Step 1 of 2: ATP-dependent dethiobiotin synthetase BioD, gene bioD (BCA_4231), UniProt C1EQZ2, EC 6.3.3.3
  (7R,8S)-7,8-diammoniononanoate + CO2 + ATP = (4R,5S)-dethiobiotin + ADP + phosphate + 3 H(+) [RHEA:15805]
  Cofactors: Mg(2+)
  Location: Cytoplasm
  Evidence for the pathway: by sequence model

Pathway: biotin biosynthesis (cofactor biosynthesis) in Bacillus cereus (strain 03BB102).
